Caption: Schematic drawing of the modulation of P2X3 receptors by LPA. Left: The LPA1 receptor couples to heterotrimeric Gq/11 proteins to activate PLCβ. PLCβ hydrolyzes membrane PI (4, 5) P2 to IP3 and DAG. DAG activates PKC, which enhances the activity of P2X3 receptors. LPA activates LPA1 receptors, resulting in the potentiation of P2X3 receptor activity via the above signal pathway, while the potentiation was blocked by inhibition of LPA1 receptors, Gq/11 proteins and PKC signaling by Ki16198, GDP-β-S and GF109203X. Middle: Activation of P2X3 receptors by α,β-meATP causes an inward-current, which drives nociceptors to the threshold and initiates action potentials (APs). Right: Intraplantar injection of α,β-meATP activates P2X3 receptors in peripheral nociceptors to produce nociceptive information, which is transmitted to the brain and then elicits pain. The LPA potentiation of α,β-meATP-activated currents in DRG neurons resulted in an increase of action potentials number and then an amplification of α,β-meATP -induced pain.
Paper: Enhancement of P2X3 Receptor-Mediated Currents by Lysophosphatidic Acid in Rat Primary Sensory Neurons. Wen-Long Qiao, et al. Front Pharmacol. 2022;13:928647. PMC9251206, F6
Pathway figure: Enhancement of P2X3 Receptor-Mediated Currents by Lysophosphatidic Acid in Rat Primary Sensory Neurons
